Ankrah2021 - Genome scale metabolic model of Drosophila gut microbe Lactobacillus plantarum (BioModels MODEL2002040006): Peptidoglycan biosynthesis
Organism: Lactiplantibacillus plantarum
3 reactions and 6 genes.

1. PGGT4, EC 2.4.1.129
   Undecaprenyl-diphospho-N-acetylmuramoyl-(N-acetylglucosamine)-L-ala-D-glu-meso-2,6-diaminopimeloyl-D-ala-D-ala -> peptidoglycan + Undecaprenyl diphosphate  (cytoplasm)
   Genes: LpDm1_2771 and LpDm1_0029 and LpDm1_1475 and LpDm1_2771 and LpDm1_0029 and LpDm1_2933

2. UAAGLS1, EC 6.3.2.7
   ATP + L-Lysine + UDP-N-acetylmuramoyl-L-alanyl-D-glutamate -> ADP + 2 H+ + Phosphate + UDP-N-acetylmuramoyl-L-alanyl-D-glutamyl-L-lysine  (cytoplasm)
   Genes: LpDm1_1314

3. UDCPK, EC 2.7.1.66
   ATP + Undecaprenol -> ADP + H+ + Undecaprenyl phosphate  (cytoplasm)
   Genes: LpDm1_2033